Iomeprol Predicted Metabolism Pathway new (PW176071)

Organism: Homo sapiens
Category: Metabolic

Proteins:
Cytochrome P450 3A4 (CYP3A4, P08684)

Compounds and other labels in the diagram:
Liver

Description:
Metabolites of Iomeprol are predicted with biotransformer.

References:
PMID 35536252